References for The LydA Holin (LydA Holin) Family (TC 1.E.4)
============================================================

Khakhum, N., U. Yordpratum, A. Boonmee, U. Tattawasart, J.L. Rodrigues, and R.W. Sermswan. (2016). Identification of the Burkholderia pseudomallei bacteriophage ST79 lysis gene cassette. J Appl Microbiol. [Epub: Ahead of Print]
Schmidt, C., M. Velleman, and W. Arber. (1996). Three functions of bacteriophage P1 involved in cell lysis. J. Bacteriol. 178: 1099-1104.